Ortholog: molybdopterin-guanine dinucleotide biosynthesis adapter protein
KEGG ortholog K03753
Symbol: mobB

[Functional classification]
- KEGG Orthology (KO) > Not Included in Pathway or Brite > Unclassified: metabolism > Cofactor metabolism

[Genes in model organisms]
- Escherichia coli K-12 MG1655: mobB
- Bacillus subtilis subsp. subtilis 168: mobB

[Cross-references]
- COG: COG1763

[References]
- Eaves DJ et al. The product of the molybdenum cofactor gene mobB of Escherichia coli is a GTP-binding protein. Eur J Biochem 246:690-7 (1997) PMID:9219527
